Reaction: S-adenosyl-L-methionine:demethylrebeccamycin-D-glucose O-methyltransferase
KEGG reaction R09569

[Equation]
4'-O-Demethylrebeccamycin + S-Adenosyl-L-methionine <=> Rebeccamycin + S-Adenosyl-L-homocysteine

[Compounds]
S-Adenosyl-L-methionine (C00019, C15H22N6O5S)
S-Adenosyl-L-homocysteine (C00021, C14H20N6O5S)
4'-O-Demethylrebeccamycin (C19700, C26H19Cl2N3O7)
Rebeccamycin (C19701, C27H21Cl2N3O7)

[Substrate-product pairs]
S-Adenosyl-L-methionine / S-Adenosyl-L-homocysteine (RC00003)
4'-O-Demethylrebeccamycin / Rebeccamycin (RC00466)

[Pathways]
Staurosporine biosynthesis (map00404)
Metabolic pathways (map01100)
Biosynthesis of secondary metabolites (map01110)

[Modules]
Rebeccamycin biosynthesis, tryptophan => rebeccamycin (M00789)

[Enzymes]
demethylrebeccamycin-D-glucose O-methyltransferase (EC 2.1.1.164)

[Orthologs]
demethylrebeccamycin-D-glucose O-methyltransferase (rebM, K19889)

[Cross-references]
RHEA: 27356
